Organism: Bartonella bacilliformis (strain ATCC 35685 / KC583 / Herrer 020/F12,63)

Sub-pathway: phosphatidylethanolamine from CDP-diacylglycerol
Step 2 of 2: Phosphatidylserine decarboxylase proenzyme, gene psd (BARBAKC583_0483), UniProt A1US45, EC 4.1.1.65
  a 1,2-diacyl-sn-glycero-3-phospho-L-serine + H(+) = a 1,2-diacyl-sn-glycero-3-phosphoethanolamine + CO2 [RHEA:20828]
  Cofactors: pyruvate
  Location: Cell membrane; Peripheral membrane protein
  Function: Catalyzes the formation of phosphatidylethanolamine (PtdEtn) from phosphatidylserine (PtdSer).
  Evidence for the pathway: by sequence model

Pathway: phosphatidylethanolamine biosynthesis (phospholipid metabolism) in Bartonella bacilliformis (strain ATCC 35685 / KC583 / Herrer 020/F12,63).
